Oxidative phosphorylation in Homo sapiens (part 1 of 3)
Subsystem of Recon 2, a genome-scale metabolic model of Homo sapiens, version 2.04. It holds 10 reactions and 101 genes.

1. ATP synthase (four protons for one ATP) (ATPS4m), EC 3.6.3.14
   4 H+ [cytosol] + ADP [mitochondrion] + phosphate [mitochondrion] → 3 H+ [mitochondrion] + H2O [mitochondrion] + ATP [mitochondrion]
   Genes: (ATP5F1D and ATP5F1A and ATP5F1B and ATP5F1C and ATP5F1E or ATP5F1A and ATP5F1D and ATP5F1E and ATP5F1B and ATP5F1C or ATP5F1D and ATP5F1C and ATP5F1A and ATP5F1E and ATP5F1B or ATP5F1A and ATP5F1D and ATP5F1B and ATP5F1C and ATP5F1E or ATP5F1D and ATP5F1A and ATP5F1E and ATP5F1B and ATP5F1C or ATP5F1D and ATP5F1A and ATP5F1B and ATP5F1C and ATP5F1E or ATP5F1D and ATP5F1A and ATP5F1E and ATP5F1B and ATP5F1C or ATP5F1D and ATP5F1A and ATP5F1C and ATP5F1B and ATP5F1E or ATP5F1A and ATP5F1C and ATP5F1D and ATP5F1B and ATP5F1E or ATP5F1D and ATP5F1A and ATP5F1B and ATP5F1C and ATP5F1E or ATP5F1D and ATP5F1E and ATP5F1B and ATP5F1C and ATP5F1A or ATP5F1D and ATP5F1B and ATP5F1C and ATP5F1A and ATP5F1E or ATP5F1D and ATP5F1C and ATP5F1B and ATP5F1A and ATP5F1E or ATP5F1C and ATP5F1D and ATP5F1E and ATP5F1B and ATP5F1A or ATP5F1D and ATP5F1A and ATP5F1C and ATP5F1E and ATP5F1B or ATP5F1D and ATP5F1A and ATP5F1E and ATP5F1B and ATP5F1C or ATP5F1D and ATP5F1C and ATP5F1A and ATP5F1B and ATP5F1E or ATP5F1D and ATP5F1B and ATP5F1C and ATP5F1A and ATP5F1E or ATP5F1C and ATP5F1D and ATP5F1B and ATP5F1A and ATP5F1E or ATP5F1D and ATP5F1E and ATP5F1B and ATP5F1C and ATP5F1A or ATP5F1C and ATP5F1D and ATP5F1A and ATP5F1B and ATP5F1E or ATP5F1D and ATP5F1C and ATP5F1E and ATP5F1B and ATP5F1A or ATP5F1A and ATP5F1C and ATP5F1D and ATP5F1E and ATP5F1B or ATP5F1C and ATP5F1D and ATP5F1A and ATP5F1E and ATP5F1B) and (ATP5MG and NSF and ATP5PD and ATP5MF and ATP5PF and ATP5MC1 and ATP5ME and ATP5PB or ATP5MC3 and NSF and ATP5PB and ATP5PD and ATP5ME and ATP5MG and ATP5MF and ATP5PF or NSF and ATP5PB and ATP5PD and ATP5ME and ATP5MG and ATP5MC2 and ATP5MF and ATP5PF or ATP5MG and NSF and ATP5PD and ATP5PF and ATP5MF and ATP5MC3 and ATP5ME and ATP5PB or NSF and ATP5PB and ATP5PD and ATP5MC1 and ATP5ME and ATP5MG and ATP5MF and ATP5PF or ATP5MC3 and NSF and ATP5MF and ATP5PB and ATP5PD and ATP5ME and ATP5MG and ATP5PF or ATP5MG and NSF and ATP5PD and ATP5MF and ATP5PF and ATP5PB and ATP5MC3 and ATP5ME or ATP5MC3 and ATP5MG and NSF and ATP5PD and ATP5PB and ATP5MF and ATP5PF and ATP5ME or ATP5MG and NSF and ATP5PD and ATP5PB and ATP5PF and ATP5MF and ATP5MC3 and ATP5ME or NSF and ATP5MF and ATP5PD and ATP5PF and ATP5MC1 and ATP5ME and ATP5PB and ATP5MG or ATP5MG and ATP5MC2 and NSF and ATP5PD and ATP5PF and ATP5MF and ATP5ME and ATP5PB or ATP5MG and NSF and ATP5PD and ATP5MF and ATP5PB and ATP5PF and ATP5MC3 and ATP5ME or ATP5MG and NSF and ATP5MC1 and ATP5MF and ATP5PB and ATP5PD and ATP5PF and ATP5ME or ATP5MG and NSF and ATP5PD and ATP5MF and ATP5MC3 and ATP5PF and ATP5ME and ATP5PB or NSF and ATP5PD and ATP5ME and ATP5PB and ATP5MG and ATP5MF and ATP5PF and ATP5MC3 or NSF and ATP5MF and ATP5PB and ATP5PD and ATP5MC1 and ATP5ME and ATP5MG and ATP5PF or ATP5MG and NSF and ATP5MC1 and ATP5PD and ATP5MF and ATP5PF and ATP5ME and ATP5PB or NSF and ATP5PD and ATP5ME and ATP5PB and ATP5MG and ATP5PF and ATP5MC3 and ATP5MF or NSF and ATP5MF and ATP5PD and ATP5ME and ATP5PB and ATP5MG and ATP5MC3 and ATP5PF or ATP5MG and ATP5MC2 and NSF and ATP5PD and ATP5MF and ATP5PB and ATP5PF and ATP5ME or NSF and ATP5PD and ATP5PF and ATP5ME and ATP5PB and ATP5MG and ATP5MC3 and ATP5MF or NSF and ATP5PF and ATP5PB and ATP5PD and ATP5ME and ATP5MG and ATP5MC2 and ATP5MF or ATP5MG and ATP5MC2 and NSF and ATP5PD and ATP5MF and ATP5PF and ATP5ME and ATP5PB or ATP5MC3 and NSF and ATP5PB and ATP5PD and ATP5ME and ATP5MG and ATP5MF and ATP5PF or ATP5MG and NSF and ATP5PD and ATP5PB and ATP5PF and ATP5MF and ATP5MC3 and ATP5ME or NSF and ATP5MF and ATP5PB and ATP5PD and ATP5ME and ATP5MG and ATP5MC2 and ATP5PF or NSF and ATP5PD and ATP5MC1 and ATP5ME and ATP5PB and ATP5MG and ATP5MF and ATP5PF or ATP5MC3 and ATP5MG and NSF and ATP5PD and ATP5MF and ATP5PB and ATP5PF and ATP5ME or ATP5MG and NSF and ATP5MC1 and ATP5MF and ATP5PD and ATP5PF and ATP5ME and ATP5PB or NSF and ATP5PB and ATP5PF and ATP5PD and ATP5MC1 and ATP5ME and ATP5MG and ATP5MF or NSF and ATP5MF and ATP5PB and ATP5PD and ATP5ME and ATP5MC3 and ATP5MG and ATP5PF or ATP5MG and ATP5MC2 and NSF and ATP5PD and ATP5MF and ATP5PB and ATP5PF and ATP5ME or ATP5MG and NSF and ATP5MC1 and ATP5PB and ATP5PD and ATP5MF and ATP5PF and ATP5ME or ATP5MG and NSF and ATP5PD and ATP5MC2 and ATP5PB and ATP5PF and ATP5MF and ATP5ME or ATP5MG and NSF and ATP5MC1 and ATP5PD and ATP5MF and ATP5PF and ATP5ME and ATP5PB or NSF and ATP5PD and ATP5ME and ATP5MC3 and ATP5PB and ATP5MG and ATP5MF and ATP5PF or ATP5MC2 and NSF and ATP5MF and ATP5PB and ATP5PD and ATP5ME and ATP5MG and ATP5PF or NSF and ATP5MF and ATP5PB and ATP5PD and ATP5ME and ATP5MG and ATP5MC3 and ATP5PF or ATP5MC3 and ATP5MG and NSF and ATP5PD and ATP5MF and ATP5PF and ATP5PB and ATP5ME or NSF and ATP5PB and ATP5PD and ATP5PF and ATP5ME and ATP5MG and ATP5MC3 and ATP5MF or ATP5MG and NSF and ATP5PD and ATP5PF and ATP5PB and ATP5MF and ATP5MC3 and ATP5ME or NSF and ATP5PB and ATP5PF and ATP5PD and ATP5ME and ATP5MC3 and ATP5MG and ATP5MF or NSF and ATP5PB and ATP5PD and ATP5ME and ATP5MC3 and ATP5MG and ATP5MF and ATP5PF or NSF and ATP5PF and ATP5PD and ATP5MC1 and ATP5ME and ATP5PB and ATP5MG and ATP5MF or ATP5MG and NSF and ATP5MC1 and ATP5PD and ATP5PB and ATP5PF and ATP5MF and ATP5ME or ATP5MG and NSF and ATP5PD and ATP5PB and ATP5PF and ATP5MF and ATP5MC1 and ATP5ME or ATP5MC3 and NSF and ATP5PB and ATP5PD and ATP5ME and ATP5MG and ATP5MF and ATP5PF or ATP5MG and NSF and ATP5PD and ATP5MF and ATP5PF and ATP5MC1 and ATP5ME and ATP5PB or ATP5MG and NSF and ATP5MC1 and ATP5PD and ATP5MF and ATP5PF and ATP5PB and ATP5ME or ATP5MG and NSF and ATP5PD and ATP5MF and ATP5PF and ATP5ME and ATP5MC3 and ATP5PB or ATP5MG and ATP5MC2 and NSF and ATP5PD and ATP5PB and ATP5PF and ATP5MF and ATP5ME or ATP5MG and ATP5MC2 and NSF and ATP5PD and ATP5PF and ATP5MF and ATP5PB and ATP5ME or ATP5MG and NSF and ATP5MC1 and ATP5PF and ATP5PB and ATP5PD and ATP5MF and ATP5ME or ATP5MG and NSF and ATP5MC1 and ATP5PD and ATP5PB and ATP5PF and ATP5MF and ATP5ME or ATP5MG and NSF and ATP5PD and ATP5MF and ATP5MC2 and ATP5PB and ATP5PF and ATP5ME or NSF and ATP5PB and ATP5PD and ATP5ME and ATP5MG and ATP5MF and ATP5PF and ATP5MC3 or ATP5MG and NSF and ATP5MC1 and ATP5MF and ATP5PB and ATP5PD and ATP5PF and ATP5ME or ATP5MG and NSF and ATP5PD and ATP5PB and ATP5PF and ATP5MF and ATP5ME and ATP5MC3 or ATP5MG and NSF and ATP5PD and ATP5MF and ATP5PF and ATP5PB and ATP5MC1 and ATP5ME or NSF and ATP5PB and ATP5PD and ATP5PF and ATP5ME and ATP5MG and ATP5MC2 and ATP5MF or ATP5MC3 and NSF and ATP5PB and ATP5PD and ATP5ME and ATP5MG and ATP5PF and ATP5MF or NSF and ATP5PD and ATP5ME and ATP5PB and ATP5MG and ATP5MC2 and ATP5MF and ATP5PF or ATP5MG and ATP5MC2 and NSF and ATP5PD and ATP5MF and ATP5PB and ATP5PF and ATP5ME or ATP5MC2 and NSF and ATP5MF and ATP5PD and ATP5ME and ATP5PB and ATP5MG and ATP5PF or ATP5MG and NSF and ATP5PD and ATP5MF and ATP5MC2 and ATP5PB and ATP5PF and ATP5ME or ATP5MG and NSF and ATP5PD and ATP5PB and ATP5MF and ATP5PF and ATP5MC1 and ATP5ME or ATP5MC3 and ATP5MG and NSF and ATP5PD and ATP5PB and ATP5MF and ATP5PF and ATP5ME or NSF and ATP5PF and ATP5PB and ATP5PD and ATP5ME and ATP5MG and ATP5MF and ATP5MC3 or ATP5MC3 and NSF and ATP5PD and ATP5ME and ATP5PB and ATP5MG and ATP5MF and ATP5PF or ATP5MC2 and NSF and ATP5PB and ATP5PD and ATP5ME and ATP5MG and ATP5PF and ATP5MF or ATP5MG and NSF and ATP5PD and ATP5MF and ATP5PB and ATP5PF and ATP5MC1 and ATP5ME or NSF and ATP5PD and ATP5MC1 and ATP5ME and ATP5PB and ATP5MG and ATP5PF and ATP5MF or ATP5MC3 and NSF and ATP5MF and ATP5PB and ATP5PD and ATP5ME and ATP5MG and ATP5PF or ATP5MC2 and NSF and ATP5PB and ATP5PD and ATP5ME and ATP5MG and ATP5MF and ATP5PF or NSF and ATP5PB and ATP5PD and ATP5ME and ATP5MG and ATP5MF and ATP5PF and ATP5MC3 or ATP5MG and NSF and ATP5PD and ATP5MF and ATP5PB and ATP5PF and ATP5ME and ATP5MC3 or ATP5MC3 and NSF and ATP5PF and ATP5PD and ATP5ME and ATP5PB and ATP5MG and ATP5MF or ATP5MG and NSF and ATP5PD and ATP5PB and ATP5MF and ATP5PF and ATP5MC1 and ATP5ME or ATP5MG and NSF and ATP5PD and ATP5PF and ATP5MF and ATP5MC2 and ATP5PB and ATP5ME or ATP5MG and NSF and ATP5MC1 and ATP5PD and ATP5MF and ATP5PF and ATP5ME and ATP5PB or NSF and ATP5PB and ATP5PD and ATP5ME and ATP5MG and ATP5MC2 and ATP5MF and ATP5PF or NSF and ATP5MF and ATP5PF and ATP5PB and ATP5PD and ATP5MC1 and ATP5ME and ATP5MG or NSF and ATP5PF and ATP5PD and ATP5ME and ATP5PB and ATP5MG and ATP5MF and ATP5MC3 or ATP5MC3 and NSF and ATP5MF and ATP5PB and ATP5PD and ATP5ME and ATP5MG and ATP5PF or ATP5MG and ATP5MC2 and NSF and ATP5PD and ATP5PF and ATP5MF and ATP5ME and ATP5PB or NSF and ATP5MF and ATP5PD and ATP5ME and ATP5PB and ATP5MG and ATP5PF and ATP5MC3 or ATP5MG and NSF and ATP5PD and ATP5MF and ATP5PB and ATP5PF and ATP5MC3 and ATP5ME or ATP5MG and NSF and ATP5PD and ATP5MF and ATP5PB and ATP5PF and ATP5MC1 and ATP5ME or ATP5MG and ATP5MC2 and NSF and ATP5PD and ATP5PB and ATP5MF and ATP5PF and ATP5ME or ATP5MC3 and ATP5MG and NSF and ATP5PD and ATP5MF and ATP5PB and ATP5PF and ATP5ME or ATP5MG and NSF and ATP5PD and ATP5PF and ATP5MF and ATP5ME and ATP5MC3 and ATP5PB or ATP5MC2 and NSF and ATP5PD and ATP5PF and ATP5ME and ATP5PB and ATP5MG and ATP5MF or ATP5MC2 and NSF and ATP5MF and ATP5PB and ATP5PF and ATP5PD and ATP5ME and ATP5MG or ATP5MC3 and NSF and ATP5PD and ATP5ME and ATP5PB and ATP5MG and ATP5PF and ATP5MF or NSF and ATP5PF and ATP5PB and ATP5PD and ATP5ME and ATP5MC3 and ATP5MG and ATP5MF or NSF and ATP5PF and ATP5PD and ATP5ME and ATP5MC3 and ATP5PB and ATP5MG and ATP5MF or ATP5MG and NSF and ATP5PD and ATP5MF and ATP5MC3 and ATP5PF and ATP5ME and ATP5PB or ATP5MG and NSF and ATP5MC1 and ATP5PF and ATP5PD and ATP5MF and ATP5ME and ATP5PB or ATP5MG and NSF and ATP5PD and ATP5PB and ATP5MF and ATP5MC1 and ATP5PF and ATP5ME or ATP5MG and NSF and ATP5PD and ATP5PF and ATP5MF and ATP5ME and ATP5MC3 and ATP5PB or ATP5MC3 and ATP5MG and NSF and ATP5PD and ATP5MF and ATP5PB and ATP5PF and ATP5ME or ATP5MG and NSF and ATP5MC1 and ATP5PB and ATP5PD and ATP5MF and ATP5PF and ATP5ME or ATP5MG and NSF and ATP5PD and ATP5MF and ATP5PB and ATP5MC1 and ATP5PF and ATP5ME or NSF and ATP5MF and ATP5PD and ATP5ME and ATP5PB and ATP5MG and ATP5PF and ATP5MC3 or NSF and ATP5PB and ATP5PD and ATP5ME and ATP5MG and ATP5MC3 and ATP5MF and ATP5PF or ATP5MG and ATP5MC2 and NSF and ATP5PD and ATP5MF and ATP5PF and ATP5ME and ATP5PB or ATP5MG and NSF and ATP5PD and ATP5PB and ATP5PF and ATP5MF and ATP5ME and ATP5MC3 or ATP5MC3 and NSF and ATP5MF and ATP5PF and ATP5PD and ATP5ME and ATP5PB and ATP5MG or NSF and ATP5PB and ATP5PF and ATP5PD and ATP5ME and ATP5MG and ATP5MC3 and ATP5MF or ATP5MG and NSF and ATP5PD and ATP5MF and ATP5PF and ATP5MC3 and ATP5ME and ATP5PB or ATP5MC3 and ATP5MG and NSF and ATP5PD and ATP5PB and ATP5MF and ATP5PF and ATP5ME or ATP5MG and NSF and ATP5MC1 and ATP5PD and ATP5PF and ATP5MF and ATP5ME and ATP5PB or NSF and ATP5MF and ATP5PB and ATP5PD and ATP5ME and ATP5MG and ATP5MC3 and ATP5PF or ATP5MG and NSF and ATP5PD and ATP5PB and ATP5MF and ATP5MC3 and ATP5PF and ATP5ME or ATP5MG and NSF and ATP5PD and ATP5MF and ATP5PF and ATP5MC3 and ATP5ME and ATP5PB or ATP5MG and NSF and ATP5MC1 and ATP5PF and ATP5MF and ATP5PD and ATP5ME and ATP5PB or ATP5MC2 and NSF and ATP5PB and ATP5PD and ATP5ME and ATP5MG and ATP5MF and ATP5PF or ATP5MG and ATP5MC2 and NSF and ATP5PD and ATP5MF and ATP5PB and ATP5PF and ATP5ME or NSF and ATP5PB and ATP5PD and ATP5ME and ATP5MG and ATP5MC2 and ATP5MF and ATP5PF or NSF and ATP5PB and ATP5PD and ATP5ME and ATP5MC3 and ATP5MG and ATP5PF and ATP5MF or ATP5MG and NSF and ATP5PD and ATP5MF and ATP5PF and ATP5MC1 and ATP5ME and ATP5PB or ATP5MG and NSF and ATP5PD and ATP5MF and ATP5PF and ATP5ME and ATP5MC3 and ATP5PB or ATP5MG and NSF and ATP5PD and ATP5MF and ATP5MC2 and ATP5PB and ATP5PF and ATP5ME or NSF and ATP5PB and ATP5PD and ATP5ME and ATP5MC3 and ATP5MG and ATP5MF and ATP5PF or ATP5MG and NSF and ATP5PD and ATP5PB and ATP5PF and ATP5MF and ATP5ME and ATP5MC3 or ATP5MG and NSF and ATP5MC1 and ATP5PD and ATP5MF and ATP5PB and ATP5PF and ATP5ME or ATP5MG and NSF and ATP5PD and ATP5MF and ATP5PF and ATP5ME and ATP5MC3 and ATP5PB or ATP5MG and NSF and ATP5PD and ATP5MF and ATP5PB and ATP5MC2 and ATP5PF and ATP5ME or NSF and ATP5PD and ATP5MC1 and ATP5ME and ATP5PB and ATP5MG and ATP5MF and ATP5PF or ATP5MG and ATP5MC2 and NSF and ATP5PD and ATP5PB and ATP5MF and ATP5PF and ATP5ME or ATP5MC3 and NSF and ATP5PB and ATP5PD and ATP5PF and ATP5ME and ATP5MG and ATP5MF or NSF and ATP5MF and ATP5PB and ATP5PD and ATP5ME and ATP5MC3 and ATP5MG and ATP5PF or NSF and ATP5PD and ATP5MC1 and ATP5ME and ATP5PB and ATP5MG and ATP5MF and ATP5PF or NSF and ATP5MF and ATP5PB and ATP5PD and ATP5MC1 and ATP5ME and ATP5MG and ATP5PF or ATP5MG and NSF and ATP5MC1 and ATP5PD and ATP5MF and ATP5PB and ATP5PF and ATP5ME or ATP5MG and NSF and ATP5MC1 and ATP5PD and ATP5PB and ATP5PF and ATP5MF and ATP5ME or ATP5MC3 and NSF and ATP5MF and ATP5PF and ATP5PB and ATP5PD and ATP5ME and ATP5MG or ATP5MG and NSF and ATP5PD and ATP5MF and ATP5PF and ATP5ME and ATP5MC3 and ATP5PB or ATP5MG and NSF and ATP5MC1 and ATP5PD and ATP5PB and ATP5MF and ATP5PF and ATP5ME or ATP5MG and NSF and ATP5PD and ATP5PB and ATP5MF and ATP5PF and ATP5MC1 and ATP5ME or ATP5MC3 and ATP5MG and NSF and ATP5PD and ATP5MF and ATP5PB and ATP5PF and ATP5ME or ATP5MG and NSF and ATP5PD and ATP5PB and ATP5MF and ATP5PF and ATP5ME and ATP5MC3 or NSF and ATP5PB and ATP5PF and ATP5PD and ATP5ME and ATP5MG and ATP5MC2 and ATP5MF or ATP5MC3 and NSF and ATP5PB and ATP5PD and ATP5PF and ATP5ME and ATP5MG and ATP5MF or ATP5MC2 and NSF and ATP5MF and ATP5PF and ATP5PB and ATP5PD and ATP5ME and ATP5MG or ATP5MG and ATP5MC2 and NSF and ATP5PD and ATP5PF and ATP5MF and ATP5ME and ATP5PB or NSF and ATP5MF and ATP5PB and ATP5PD and ATP5ME and ATP5MC3 and ATP5MG and ATP5PF or ATP5MG and NSF and ATP5PD and ATP5PB and ATP5MF and ATP5PF and ATP5MC1 and ATP5ME or ATP5MC2 and NSF and ATP5PB and ATP5PD and ATP5ME and ATP5MG and ATP5PF and ATP5MF or ATP5MG and NSF and ATP5PD and ATP5MF and ATP5PB and ATP5PF and ATP5MC1 and ATP5ME or ATP5MG and NSF and ATP5MC1 and ATP5PD and ATP5MF and ATP5PB and ATP5PF and ATP5ME or ATP5MG and NSF and ATP5PD and ATP5MF and ATP5MC2 and ATP5PF and ATP5ME and ATP5PB or ATP5MC3 and NSF and ATP5PB and ATP5PD and ATP5ME and ATP5MG and ATP5PF and ATP5MF or ATP5MG and NSF and ATP5PD and ATP5MF and ATP5MC2 and ATP5PF and ATP5ME and ATP5PB or NSF and ATP5PB and ATP5PD and ATP5MC1 and ATP5ME and ATP5MG and ATP5MF and ATP5PF or ATP5MG and NSF and ATP5PD and ATP5MF and ATP5PB and ATP5PF and ATP5ME and ATP5MC3 or ATP5MG and NSF and ATP5PD and ATP5MF and ATP5MC2 and ATP5PB and ATP5PF and ATP5ME or NSF and ATP5PD and ATP5PF and ATP5ME and ATP5PB and ATP5MG and ATP5MC2 and ATP5MF or ATP5MG and ATP5MC2 and NSF and ATP5PD and ATP5PB and ATP5PF and ATP5MF and ATP5ME or ATP5MG and NSF and ATP5PD and ATP5PB and ATP5PF and ATP5MF and ATP5ME and ATP5MC3 or ATP5MG and NSF and ATP5PD and ATP5MF and ATP5MC3 and ATP5PF and ATP5ME and ATP5PB or ATP5MG and ATP5MC2 and NSF and ATP5PD and ATP5PF and ATP5PB and ATP5MF and ATP5ME or NSF and ATP5PB and ATP5PD and ATP5ME and ATP5MG and ATP5PF and ATP5MC3 and ATP5MF or ATP5MG and NSF and ATP5PD and ATP5PF and ATP5MF and ATP5PB and ATP5ME and ATP5MC3 or NSF and ATP5PD and ATP5ME and ATP5PB and ATP5MG and ATP5MC3 and ATP5MF and ATP5PF or NSF and ATP5PD and ATP5MC1 and ATP5ME and ATP5PB and ATP5MG and ATP5PF and ATP5MF or ATP5MG and NSF and ATP5PD and ATP5PB and ATP5PF and ATP5MF and ATP5ME and ATP5MC3 or ATP5MG and NSF and ATP5PD and ATP5PB and ATP5MC2 and ATP5PF and ATP5MF and ATP5ME or ATP5MC3 and NSF and ATP5PD and ATP5ME and ATP5PB and ATP5MG and ATP5MF and ATP5PF or ATP5MG and NSF and ATP5MC1 and ATP5PB and ATP5PD and ATP5PF and ATP5MF and ATP5ME or ATP5MC2 and NSF and ATP5PF and ATP5PB and ATP5PD and ATP5ME and ATP5MG and ATP5MF or ATP5MG and NSF and ATP5PD and ATP5PF and ATP5MF and ATP5MC3 and ATP5ME and ATP5PB or NSF and ATP5PB and ATP5PD and ATP5MC1 and ATP5ME and ATP5MG and ATP5PF and ATP5MF or ATP5MC3 and NSF and ATP5MF and ATP5PB and ATP5PF and ATP5PD and ATP5ME and ATP5MG or ATP5MG and NSF and ATP5PD and ATP5PB and ATP5PF and ATP5MF and ATP5MC3 and ATP5ME or ATP5MG and NSF and ATP5MC1 and ATP5PD and ATP5MF and ATP5PF and ATP5ME and ATP5PB or NSF and ATP5MF and ATP5PB and ATP5PD and ATP5ME and ATP5MG and ATP5MC2 and ATP5PF or ATP5MG and NSF and ATP5PD and ATP5PB and ATP5MF and ATP5MC2 and ATP5PF and ATP5ME or ATP5MG and NSF and ATP5PD and ATP5MF and ATP5PB and ATP5PF and ATP5MC1 and ATP5ME or ATP5MG and ATP5MC2 and NSF and ATP5PD and ATP5MF and ATP5PF and ATP5ME and ATP5PB or ATP5MG and NSF and ATP5MC1 and ATP5MF and ATP5PD and ATP5PF and ATP5ME and ATP5PB or NSF and ATP5PF and ATP5PD and ATP5ME and ATP5PB and ATP5MG and ATP5MC2 and ATP5MF or ATP5MG and NSF and ATP5PD and ATP5MF and ATP5MC2 and ATP5PB and ATP5PF and ATP5ME or ATP5MC3 and ATP5MG and NSF and ATP5PD and ATP5PB and ATP5PF and ATP5MF and ATP5ME or ATP5MG and NSF and ATP5MC1 and ATP5PB and ATP5PF and ATP5PD and ATP5MF and ATP5ME or ATP5MG and NSF and ATP5PD and ATP5MF and ATP5MC1 and ATP5PF and ATP5ME and ATP5PB or ATP5MC3 and ATP5MG and NSF and ATP5PD and ATP5MF and ATP5PF and ATP5ME and ATP5PB or NSF and ATP5PB and ATP5PD and ATP5ME and ATP5MG and ATP5MC2 and ATP5MF and ATP5PF or ATP5MC3 and ATP5MG and NSF and ATP5PD and ATP5PF and ATP5MF and ATP5ME and ATP5PB or ATP5MG and NSF and ATP5PD and ATP5MF and ATP5MC3 and ATP5PF and ATP5ME and ATP5PB or ATP5MG and NSF and ATP5PD and ATP5PB and ATP5MF and ATP5MC3 and ATP5PF and ATP5ME or ATP5MG and NSF and ATP5PD and ATP5PF and ATP5MF and ATP5ME and ATP5MC3 and ATP5PB or ATP5MG and NSF and ATP5PD and ATP5MF and ATP5PB and ATP5PF and ATP5ME and ATP5MC3 or NSF and ATP5PB and ATP5PD and ATP5ME and ATP5MG and ATP5MF and ATP5PF and ATP5MC3 or NSF and ATP5MF and ATP5PB and ATP5PD and ATP5PF and ATP5ME and ATP5MG and ATP5MC2 or ATP5MG and NSF and ATP5MC1 and ATP5PD and ATP5MF and ATP5PF and ATP5ME and ATP5PB or NSF and ATP5PB and ATP5PD and ATP5PF and ATP5MC1 and ATP5ME and ATP5MG and ATP5MF or ATP5MG and NSF and ATP5MC1 and ATP5PD and ATP5PB and ATP5MF and ATP5PF and ATP5ME or ATP5MG and NSF and ATP5PD and ATP5MF and ATP5PF and ATP5MC2 and ATP5ME and ATP5PB or ATP5MG and NSF and ATP5MC1 and ATP5PD and ATP5PB and ATP5MF and ATP5PF and ATP5ME or NSF and ATP5PB and ATP5PD and ATP5PF and ATP5ME and ATP5MC3 and ATP5MG and ATP5MF or NSF and ATP5PD and ATP5ME and ATP5MC3 and ATP5PB and ATP5MG and ATP5MF and ATP5PF or ATP5MG and NSF and ATP5MC1 and ATP5PD and ATP5MF and ATP5PF and ATP5ME and ATP5PB or NSF and ATP5PB and ATP5PF and ATP5PD and ATP5ME and ATP5MG and ATP5MF and ATP5MC3 or ATP5MG and NSF and ATP5PD and ATP5MC2 and ATP5PB and ATP5MF and ATP5PF and ATP5ME or NSF and ATP5PD and ATP5ME and ATP5MC3 and ATP5PB and ATP5MG and ATP5PF and ATP5MF or ATP5MG and NSF and ATP5PD and ATP5MF and ATP5PB and ATP5MC3 and ATP5PF and ATP5ME or ATP5MC3 and ATP5MG and NSF and ATP5PD and ATP5MF and ATP5PB and ATP5PF and ATP5ME or ATP5MG and NSF and ATP5PD and ATP5PB and ATP5MF and ATP5MC3 and ATP5PF and ATP5ME or ATP5MC2 and NSF and ATP5MF and ATP5PD and ATP5PF and ATP5ME and ATP5PB and ATP5MG or ATP5MG and NSF and ATP5PD and ATP5MF and ATP5PB and ATP5MC3 and ATP5PF and ATP5ME or NSF and ATP5PB and ATP5PD and ATP5ME and ATP5MC3 and ATP5MG and ATP5MF and ATP5PF or ATP5MC3 and ATP5MG and NSF and ATP5PD and ATP5MF and ATP5PB and ATP5PF and ATP5ME or ATP5MG and NSF and ATP5PD and ATP5MF and ATP5PF and ATP5MC1 and ATP5ME and ATP5PB or ATP5MG and NSF and ATP5PD and ATP5MF and ATP5PB and ATP5PF and ATP5MC1 and ATP5ME or NSF and ATP5PB and ATP5PD and ATP5MC1 and ATP5ME and ATP5MG and ATP5PF and ATP5MF or ATP5MG and NSF and ATP5PD and ATP5MF and ATP5PB and ATP5PF and ATP5MC1 and ATP5ME or ATP5MG and ATP5MC2 and NSF and ATP5PD and ATP5MF and ATP5PF and ATP5ME and ATP5PB or ATP5MG and NSF and ATP5PD and ATP5MF and ATP5MC3 and ATP5PF and ATP5ME and ATP5PB or ATP5MG and NSF and ATP5PD and ATP5MF and ATP5PB and ATP5MC2 and ATP5PF and ATP5ME or ATP5MG and NSF and ATP5PD and ATP5MF and ATP5MC2 and ATP5PF and ATP5ME and ATP5PB or ATP5MG and NSF and ATP5PD and ATP5PB and ATP5PF and ATP5MF and ATP5MC3 and ATP5ME or ATP5MG and ATP5MC2 and NSF and ATP5PD and ATP5PB and ATP5PF and ATP5MF and ATP5ME or ATP5MC3 and ATP5MG and NSF and ATP5PD and ATP5MF and ATP5PB and ATP5PF and ATP5ME or ATP5MC3 and NSF and ATP5PF and ATP5PB and ATP5PD and ATP5ME and ATP5MG and ATP5MF or NSF and ATP5PD and ATP5ME and ATP5MC3 and ATP5PB and ATP5MG and ATP5MF and ATP5PF or ATP5MC2 and NSF and ATP5PB and ATP5PF and ATP5PD and ATP5ME and ATP5MG and ATP5MF or ATP5MG and NSF and ATP5MC1 and ATP5MF and ATP5PD and ATP5PF and ATP5ME and ATP5PB or ATP5MC3 and NSF and ATP5MF and ATP5PB and ATP5PD and ATP5ME and ATP5MG and ATP5PF or NSF and ATP5MF and ATP5PB and ATP5PD and ATP5ME and ATP5MG and ATP5MC2 and ATP5PF or ATP5MG and NSF and ATP5MC1 and ATP5MF and ATP5PB and ATP5PD and ATP5PF and ATP5ME or ATP5MG and NSF and ATP5MC1 and ATP5MF and ATP5PB and ATP5PD and ATP5PF and ATP5ME or ATP5MG and NSF and ATP5MC1 and ATP5PD and ATP5MF and ATP5PB and ATP5PF and ATP5ME or ATP5MC3 and NSF and ATP5MF and ATP5PD and ATP5ME and ATP5PB and ATP5MG and ATP5PF or ATP5MC2 and NSF and ATP5PB and ATP5PF and ATP5PD and ATP5ME and ATP5MG and ATP5MF or ATP5MC3 and NSF and ATP5PB and ATP5PD and ATP5ME and ATP5MG and ATP5MF and ATP5PF or NSF and ATP5PD and ATP5MC1 and ATP5ME and ATP5PB and ATP5MG and ATP5MF and ATP5PF or ATP5MG and NSF and ATP5MC1 and ATP5PB and ATP5PD and ATP5MF and ATP5PF and ATP5ME or NSF and ATP5PB and ATP5PD and ATP5ME and ATP5MG and ATP5MC2 and ATP5PF and ATP5MF or NSF and ATP5PD and ATP5ME and ATP5MC3 and ATP5PB and ATP5MG and ATP5PF and ATP5MF or ATP5MC2 and NSF and ATP5PB and ATP5PD and ATP5ME and ATP5MG and ATP5MF and ATP5PF or NSF and ATP5MF and ATP5PF and ATP5PB and ATP5PD and ATP5ME and ATP5MG and ATP5MC2 or NSF and ATP5PB and ATP5PD and ATP5MC1 and ATP5ME and ATP5MG and ATP5MF and ATP5PF or NSF and ATP5PB and ATP5PD and ATP5ME and ATP5MG and ATP5MF and ATP5PF and ATP5MC3 or NSF and ATP5PF and ATP5PD and ATP5MC1 and ATP5ME and ATP5PB and ATP5MG and ATP5MF or ATP5MG and NSF and ATP5MC1 and ATP5PD and ATP5PF and ATP5MF and ATP5ME and ATP5PB or ATP5MG and NSF and ATP5PD and ATP5MF and ATP5PB and ATP5MC3 and ATP5PF and ATP5ME or ATP5MG and NSF and ATP5MC1 and ATP5PD and ATP5PF and ATP5PB and ATP5MF and ATP5ME or ATP5MG and NSF and ATP5PD and ATP5MF and ATP5PB and ATP5MC2 and ATP5PF and ATP5ME or ATP5MC2 and NSF and ATP5PB and ATP5PD and ATP5PF and ATP5ME and ATP5MG and ATP5MF or ATP5MG and NSF and ATP5MC1 and ATP5MF and ATP5PD and ATP5PF and ATP5ME and ATP5PB or ATP5MC3 and ATP5MG and NSF and ATP5PD and ATP5PB and ATP5PF and ATP5MF and ATP5ME or ATP5MG and NSF and ATP5PD and ATP5PB and ATP5PF and ATP5MF and ATP5MC1 and ATP5ME or ATP5MC3 and ATP5MG and NSF and ATP5PD and ATP5PB and ATP5MF and ATP5PF and ATP5ME or ATP5MC2 and NSF and ATP5PD and ATP5ME and ATP5PB and ATP5MG and ATP5MF and ATP5PF or ATP5MG and NSF and ATP5PD and ATP5PF and ATP5MF and ATP5MC1 and ATP5ME and ATP5PB or NSF and ATP5PD and ATP5ME and ATP5PB and ATP5MG and ATP5MF and ATP5PF and ATP5MC3 or ATP5MG and NSF and ATP5PD and ATP5MF and ATP5PF and ATP5ME and ATP5MC3 and ATP5PB or ATP5MG and ATP5MC2 and NSF and ATP5PD and ATP5MF and ATP5PB and ATP5PF and ATP5ME or ATP5MC3 and ATP5MG and NSF and ATP5PD and ATP5MF and ATP5PF and ATP5ME and ATP5PB or NSF and ATP5PB and ATP5PD and ATP5PF and ATP5MC1 and ATP5ME and ATP5MG and ATP5MF or ATP5MG and NSF and ATP5PD and ATP5PB and ATP5MF and ATP5PF and ATP5MC3 and ATP5ME or ATP5MG and NSF and ATP5MC1 and ATP5PD and ATP5PB and ATP5MF and ATP5PF and ATP5ME or ATP5MG and ATP5MC2 and NSF and ATP5PD and ATP5MF and ATP5PB and ATP5PF and ATP5ME or ATP5MG and NSF and ATP5PD and ATP5MF and ATP5PB and ATP5MC2 and ATP5PF and ATP5ME or NSF and ATP5MF and ATP5PB and ATP5PF and ATP5PD and ATP5MC1 and ATP5ME and ATP5MG or ATP5MG and NSF and ATP5MC1 and ATP5PB and ATP5PD and ATP5PF and ATP5MF and ATP5ME or ATP5MG and NSF and ATP5PD and ATP5PB and ATP5MF and ATP5PF and ATP5ME and ATP5MC3 or ATP5MC3 and ATP5MG and NSF and ATP5PD and ATP5PB and ATP5MF and ATP5PF and ATP5ME or ATP5MG and NSF and ATP5PD and ATP5MC2 and ATP5PF and ATP5MF and ATP5ME and ATP5PB or ATP5MG and NSF and ATP5MC1 and ATP5MF and ATP5PB and ATP5PD and ATP5PF and ATP5ME or ATP5MG and NSF and ATP5MC1 and ATP5MF and ATP5PB and ATP5PD and ATP5PF and ATP5ME or ATP5MG and NSF and ATP5PD and ATP5MF and ATP5MC2 and ATP5PF and ATP5ME and ATP5PB or ATP5MG and NSF and ATP5PD and ATP5MF and ATP5PB and ATP5PF and ATP5ME and ATP5MC3 or ATP5MC3 and ATP5MG and NSF and ATP5PD and ATP5MF and ATP5PF and ATP5ME and ATP5PB or ATP5MC2 and NSF and ATP5PB and ATP5PD and ATP5ME and ATP5MG and ATP5PF and ATP5MF or NSF and ATP5MF and ATP5PB and ATP5PD and ATP5PF and ATP5MC1 and ATP5ME and ATP5MG or NSF and ATP5MF and ATP5PD and ATP5PF and ATP5ME and ATP5PB and ATP5MG and ATP5MC3 or ATP5MG and NSF and ATP5PD and ATP5MF and ATP5PB and ATP5PF and ATP5ME and ATP5MC3 or ATP5MG and NSF and ATP5PD and ATP5PB and ATP5MF and ATP5MC2 and ATP5PF and ATP5ME or ATP5MG and NSF and ATP5PD and ATP5MF and ATP5PF and ATP5MC1 and ATP5ME and ATP5PB or ATP5MG and NSF and ATP5PD and ATP5MF and ATP5PB and ATP5MC3 and ATP5PF and ATP5ME or ATP5MC3 and ATP5MG and NSF and ATP5PD and ATP5PF and ATP5MF and ATP5ME and ATP5PB or ATP5MC3 and ATP5MG and NSF and ATP5PD and ATP5MF and ATP5PB and ATP5PF and ATP5ME or ATP5MG and ATP5MC2 and NSF and ATP5PD and ATP5MF and ATP5PF and ATP5ME and ATP5PB or ATP5MC3 and NSF and ATP5PB and ATP5PD and ATP5PF and ATP5ME and ATP5MG and ATP5MF or ATP5MC3 and NSF and ATP5PB and ATP5PD and ATP5ME and ATP5MG and ATP5MF and ATP5PF or NSF and ATP5MF and ATP5PB and ATP5PD and ATP5ME and ATP5MG and ATP5MC2 and ATP5PF or NSF and ATP5PB and ATP5PD and ATP5PF and ATP5ME and ATP5MC3 and ATP5MG and ATP5MF or ATP5MG and NSF and ATP5PD and ATP5MF and ATP5PB and ATP5PF and ATP5ME and ATP5MC3 or ATP5MG and ATP5MC2 and NSF and ATP5PD and ATP5MF and ATP5PF and ATP5ME and ATP5PB or ATP5MG and NSF and ATP5PD and ATP5PB and ATP5MF and ATP5PF and ATP5ME and ATP5MC3 or NSF and ATP5MF and ATP5PB and ATP5PD and ATP5PF and ATP5MC1 and ATP5ME and ATP5MG or ATP5MC2 and NSF and ATP5PB and ATP5PD and ATP5PF and ATP5ME and ATP5MG and ATP5MF or ATP5MG and NSF and ATP5PD and ATP5MC2 and ATP5PF and ATP5MF and ATP5ME and ATP5PB or ATP5MG and NSF and ATP5MC1 and ATP5PD and ATP5PB and ATP5MF and ATP5PF and ATP5ME or ATP5MG and ATP5MC2 and NSF and ATP5PD and ATP5PB and ATP5MF and ATP5PF and ATP5ME or NSF and ATP5MF and ATP5PB and ATP5PD and ATP5ME and ATP5MG and ATP5MC2 and ATP5PF or ATP5MC3 and NSF and ATP5PF and ATP5PD and ATP5ME and ATP5PB and ATP5MG and ATP5MF or ATP5MG and NSF and ATP5MC1 and ATP5PB and ATP5PD and ATP5PF and ATP5MF and ATP5ME or ATP5MG and NSF and ATP5MC1 and ATP5PD and ATP5MF and ATP5PB and ATP5PF and ATP5ME or ATP5MG and NSF and ATP5MC1 and ATP5PB and ATP5MF and ATP5PD and ATP5PF and ATP5ME or ATP5MG and NSF and ATP5PD and ATP5PB and ATP5PF and ATP5MF and ATP5MC1 and ATP5ME or ATP5MG and NSF and ATP5PD and ATP5MF and ATP5PB and ATP5PF and ATP5ME and ATP5MC3 or ATP5MC2 and NSF and ATP5MF and ATP5PB and ATP5PD and ATP5PF and ATP5ME and ATP5MG or NSF and ATP5PF and ATP5PD and ATP5ME and ATP5PB and ATP5MG and ATP5MC2 and ATP5MF or ATP5MG and NSF and ATP5MC1 and ATP5MF and ATP5PD and ATP5PF and ATP5ME and ATP5PB or ATP5MG and NSF and ATP5PD and ATP5PB and ATP5MC2 and ATP5MF and ATP5PF and ATP5ME or ATP5MC3 and ATP5MG and NSF and ATP5PD and ATP5MF and ATP5PB and ATP5PF and ATP5ME or NSF and ATP5PD and ATP5ME and ATP5PB and ATP5MG and ATP5MF and ATP5MC3 and ATP5PF or ATP5MG and ATP5MC2 and NSF and ATP5PD and ATP5MF and ATP5PF and ATP5ME and ATP5PB or ATP5MC2 and NSF and ATP5PB and ATP5PD and ATP5ME and ATP5MG and ATP5MF and ATP5PF or NSF and ATP5MF and ATP5PB and ATP5PD and ATP5PF and ATP5ME and ATP5MG and ATP5MC3 or ATP5MG and NSF and ATP5PD and ATP5PB and ATP5MF and ATP5MC3 and ATP5PF and ATP5ME or ATP5MC2 and NSF and ATP5PB and ATP5PD and ATP5ME and ATP5MG and ATP5MF and ATP5PF or NSF and ATP5PF and ATP5PD and ATP5ME and ATP5MC3 and ATP5PB and ATP5MG and ATP5MF or ATP5MC2 and NSF and ATP5MF and ATP5PF and ATP5PD and ATP5ME and ATP5PB and ATP5MG or NSF and ATP5PB and ATP5PD and ATP5ME and ATP5MG and ATP5MC2 and ATP5PF and ATP5MF or ATP5MG and NSF and ATP5MC1 and ATP5PD and ATP5PF and ATP5MF and ATP5ME and ATP5PB or ATP5MC2 and NSF and ATP5PD and ATP5ME and ATP5PB and ATP5MG and ATP5MF and ATP5PF or NSF and ATP5PB and ATP5PD and ATP5PF and ATP5ME and ATP5MG and ATP5MC3 and ATP5MF or NSF and ATP5MF and ATP5PB and ATP5PF and ATP5PD and ATP5ME and ATP5MG and ATP5MC2 or NSF and ATP5MF and ATP5PD and ATP5PF and ATP5ME and ATP5PB and ATP5MG and ATP5MC2 or NSF and ATP5PD and ATP5PF and ATP5MC1 and ATP5ME and ATP5PB and ATP5MG and ATP5MF or ATP5MC3 and ATP5MG and NSF and ATP5PD and ATP5MF and ATP5PB and ATP5PF and ATP5ME or ATP5MG and NSF and ATP5MC1 and ATP5PD and ATP5PF and ATP5MF and ATP5ME and ATP5PB or ATP5MG and NSF and ATP5MC1 and ATP5MF and ATP5PD and ATP5PF and ATP5ME and ATP5PB or ATP5MG and NSF and ATP5PD and ATP5PF and ATP5MC2 and ATP5PB and ATP5MF and ATP5ME or NSF and ATP5MF and ATP5PB and ATP5PD and ATP5PF and ATP5ME and ATP5MC3 and ATP5MG or ATP5MG and ATP5MC2 and NSF and ATP5PD and ATP5MF and ATP5PB and ATP5PF and ATP5ME or NSF and ATP5MF and ATP5PB and ATP5PD and ATP5ME and ATP5MC3 and ATP5MG and ATP5PF or ATP5MC2 and NSF and ATP5PB and ATP5PD and ATP5ME and ATP5MG and ATP5MF and ATP5PF or ATP5MC3 and NSF and ATP5MF and ATP5PB and ATP5PD and ATP5ME and ATP5MG and ATP5PF or NSF and ATP5PD and ATP5PF and ATP5ME and ATP5MC3 and ATP5PB and